Pathway figure: Natural and synthetic carbohydrate-based vaccine adjuvants and their mechanisms of action
Paper: Natural and synthetic carbohydrate-based vaccine adjuvants and their mechanisms of action. Carlo Pifferi, et al. Nat Rev Chem. 2021 Jan 25 :1-20. PMC7829660, F3
Candidate Homo sapiens genes, from OCR of the figure and alias matching: TLR4, LBP, CD14, TIRAP, MYD88

Caption: a | General structure of lipopolysaccharide (LPS) with its three main domains, lipid A, core oligosaccharide and O-antigen polysaccharide. b | Structure of natural lipid A from Escherichia coli. c,d | Structures of chemically modified monophosphoryl lipid A from Salmonella minnesota R595 (clinically approved, panel c) and from Neisseria meningitidis (panel d). e | Schematic representation of LPS/Toll-like receptor 4 (TLR4) signalling pathway and lipid A mechanism of action. LPS-binding protein (LBP)-associated LPS (or lipid A) is first transferred to CD14 and then delivered to myeloid differentiation factor 2 (MD2), enabling formation of the LPS–MD2–TLR4 ternary complex, which drives dimerization of TLR4 receptors. LPS/TLR4 signalling involves intracellular recruitment of Toll/interlukin-1 (IL-1) receptor domain-containing adapter protein (TIRAP), TRIF-related adapter molecule (TRAM), myeloid differentiation factor 88 (MyD88) and Toll/IL-1 receptor domain-containing adapter inducing interferon-β (TRIF) co-receptors. While the MyD88-dependent pathway promotes pro-inflammatory cytokine expression, the MyD88-independent pathway mediates the induction of type I interferons. Part e adapted with permission from ref., Wiley, and with permission from ref., Elsevier.
